microRNA: hsa-miR-4738-5p
Species: Homo sapiens
Database: miRTarBase
Content: experimentally tested microRNA to target interactions; genes are those of the organism named

Weak evidence from HITS-CLIP, PMID 19536157 (4):
- DPYSL3 (dihydropyrimidinase like 3)
- GPT2 (glutamic--pyruvic transaminase 2)
- MRGPRF (MAS related GPR family member F)
- TNFRSF8 (TNF receptor superfamily member 8)

Weak evidence from HITS-CLIP, PMID 23824327 (5):
- DTX3L (deltex E3 ubiquitin ligase 3L)
- ITPKC (inositol-trisphosphate 3-kinase C)
- SAMD5 (sterile alpha motif domain containing 5)
- SEC14L4 (SEC14 like lipid binding 4)
- TMEM120B (transmembrane protein 120B)

Weak evidence from PAR-CLIP, PMID 20371350 (3):
- TET3 (tet methylcytosine dioxygenase 3)
- TMC5 (transmembrane channel like 5)
- HNRNPL (heterogeneous nuclear ribonucleoprotein L)

Weak evidence from PAR-CLIP, PMID 22012620 (1):
TMEM164

Weak evidence from PAR-CLIP, PMID 22100165 (1):
- NIPBL (NIPBL cohesin loading factor)

Weak evidence from PAR-CLIP, PMID 23446348 (8):
- CEP20 (centrosomal protein 20)
- SF3B3 (splicing factor 3b subunit 3)
- GNG4 (G protein subunit gamma 4)
- ZFAND4 (zinc finger AN1-type containing 4)
- FTO (FTO alpha-ketoglutarate dependent dioxygenase)
- HES7 (hes family bHLH transcription factor 7)
- RPAP2 (RNA polymerase II associated protein 2)
- DUSP28 (dual specificity phosphatase 28)

Weak evidence from PAR-CLIP, PMID 23592263 (4):
- AIP (AHR interacting HSP90 co-chaperone)
- CPNE5 (copine 5)
- SGK1 (serum/glucocorticoid regulated kinase 1)
- UBALD2 (UBA like domain containing 2)

Weak evidence from PAR-CLIP, PMID 26701625 (3):
SOCS7 FURIN LMNB2
